Relations of Homo sapiens ARHGAP23P1 in Comparative Toxicogenomics Database, through Pathway Commons

ARHGAP23P1 is affected by S-(1,2-dichlorovinyl)-L-cysteine [PMID 35811015]; lipopolysaccharide [PMID 35811015].